CHEBI:166824+CHEBI:53000+HLA-DRA+HLA-DRB5
Organism: Homo sapiens
Identifier: complex of CHEBI:166824_CHEBI:53000_P01903_Q30154

Regulation collected from pathway and interaction resources:
1. LAG3 (Lymphocyte activation gene 3 protein) inhibits CHEBI:166824+CHEBI:53000+HLA-DRA+HLA-DRB5 [SIGNOR; PMID 35413245]